Trpv1 (MGI:MGI:1341787)
Organism: Mus musculus
Type: Gene Ontology causal activity model

Annotated activities:
- Trpv1 has calcium channel activity [mutant phenotype: PMID 17767493]
- Trpv1 acts causally upstream of or within response to pH [mutant phenotype: PMID 10764638]
- Trpv1 acts causally upstream of or within sensory perception of mechanical stimulus [mutant phenotype: PMID 12161756]
- Trpv1 acts causally upstream of or within response to heat [sequence orthology: GO_REF:0000008]
- Trpv1 acts causally upstream of or within lipid metabolic process [mutant phenotype: PMID 12161756]
- Trpv1 acts causally upstream of or within behavioral response to pain [mutant phenotype: PMID 17767493]
- Trpv1 acts causally upstream of or within temperature homeostasis [mutant phenotype: PMID 10764638]
- Trpv1 acts causally upstream of or within sensory perception of pain [mutant phenotype: PMID 10764638]
- Trpv1 acts causally upstream of or within detection of temperature stimulus involved in thermoception (occurs in dorsal root ganglion) [direct assay: PMID 18455988]
- Trpv1 acts causally upstream of or within urinary bladder smooth muscle contraction [mutant phenotype: PMID 12161756]
- Trpv1 acts causally upstream of or within calcium ion transport [mutant phenotype: PMID 17767493]
- Trpv1 acts causally upstream of or within catagen (occurs in hair follicle) [mutant phenotype: PMID 16645591]
- Trpv1 acts causally upstream of or within monoatomic cation transport [sequence alignment: PMID 15883036]
- Trpv1 acts causally upstream of or within smooth muscle contraction involved in micturition [mutant phenotype: PMID 12161756]
- Trpv1 acts causally upstream of or within response to pain [direct assay: PMID 18272293]
- Trpv1 acts causally upstream of or within fever generation [mutant phenotype: PMID 15763167]
- Trpv1 acts causally upstream of or within diet induced thermogenesis [mutant phenotype: PMID 12161756]
- Trpv1 acts causally upstream of or within detection of chemical stimulus involved in sensory perception of pain [mutant phenotype: PMID 18297068]
- Trpv1 acts causally upstream of or within sensory perception of taste [mutant phenotype: PMID 17767493]
- Trpv1 acts causally upstream of or within peptide secretion [mutant phenotype: PMID 18172555]
- Trpv1 acts causally upstream of or within thermoception [sequence orthology: GO_REF:0000008]
- Trpv1 has monoatomic cation channel activity [sequence alignment: PMID 15883036]
- Trpv1 has monoatomic cation transmembrane transporter activity [sequence orthology: GO_REF:0000008]
- Trpv1 has monoatomic ion channel activity [direct assay: PMID 15194687]
- Trpv1 has protein binding; input Pirt [physical interaction: PMID 18455988]
- Trpv1 has temperature-gated ion channel activity; occurs in dorsal root ganglion [direct assay: PMID 18455988]
Other statements:
- Trpv1 (located in membrane) [sequence alignment: PMID 15883036]
- Trpv1 (located in membrane) [sequence orthology: GO_REF:0000008]
- Trpv1 (located in neuron projection (part of sensory neuron; part of bladder)) [direct assay: PMID 11466438]
- Trpv1 (located in plasma membrane) [direct assay: PMID 18455988]